Proteomic profile of the Bradysia odoriphaga in response to the microbial secondary metabolite benzothiazole
Proteomic profile of the Bradysia odoriphaga in response to the microbial secondary metabolite benzothiazole. Yunhe Zhao, et al. Sci Rep. 2016;6:37730. PMC5121901, F7

Green boxes represent proteins that were only down-regulated at 6 h after benzothiazole treatment, red boxes represent proteins that were only up-regulated at 24 h after benzothiazole treatment, and blue boxes indicate proteins that were down-regulated at 6 h and up-regulated at 24 h after benzothiazole treatment. EMP: glycolytic pathway; PPP: pentose phosphate pathway; TCA: tricarboxylic acid cycle; ETC: electron transfer chain; F6P: fructose 6-phosphate; F-1,6-2 P: fructose-1,6-diphosphate; TAL: putative transaldolase; S7P: sedoheptulose-7-phosphate; G3P: glyceraldehyde 3-phosphate; E4P: erythrose-4-phosphate; TPI: triose-phosphate isomerase; DHAP: dihydroxyacetone phosphate; 2-PGA: 2-phosphoglycerate; ENO: putative enolase; PEP: phosphoenolpyruvate; PK: pyruvate kinase; MAL: malate; PC: pyruvate carboxylase; OAA: oxaloacetic acid; CS: citrate synthase 1; CA: citric acid; SCS: succinyl-CoA synthetase alpha; SA: succinic acid; MDH: malate dehydrogenase; VAL: valine; MMSA: methylmalonate semialdehyde; MSDH: methylmalonate semialdehyde dehydrogenase; FA-CoA: acyl-coenzyme A; KAT: peroxisomal 3-ketoacyl-CoA thiolase; ATPase: ATP synthase beta subunit; V-ATPase: vacuolar ATP synthase subunit H; SOD: superoxide dismutase.
